Predicted human protein complexes, hu.MAP 2.0, confidence level 4 of 5 (1 is the highest)

Complex 03054: NUDT22, ZNF507, ATG2B, WDR45, LHX6
Complex 03055: CYB5R3, CPVL
Complex 03056: CHMP4C, CHMP1B
Complex 03058: PRKD1, EYA3, EYA4, SIX2, EYA2
Complex 03060: MPHOSPH8, ZNF597, TASOR2, PPHLN1, TASOR
Complex 03062: TSPYL1, NAP1L3, TSPYL2
Complex 03069: TMEM135, SMPD3
Complex 03071: DPPA4, ADD1, ADD2
Complex 03072: HEPACAM2, CADM4
Complex 03075: TFCP2L1, PRMT6, TFCP2, UBP1
Complex 03077: SAMD11, SAMD7
Complex 03085: LAMB1, UGGT2
Complex 03086: XRCC6, PARP1, PARP2, APLF, WRN, XPC
Complex 03088: KDM1B, ASXL2, MBD5, MBD6, BAP1
Complex 03090: METAP2, EIF2S2, CDC123, EIF2S3, EIF2S1, ABCF1, PSIP1
Complex 03091: ARFGAP2, POU2F1
Complex 03092: ZNF346, NAT2
Complex 03096: KBTBD2, FXR2, FXR1, FMR1
Complex 03097: HSP90B1, CBX3, OS9
Complex 03099: RGPD3, ESRP1, PNMT
Complex 03103: ANXA11, ANXA7, MOB1A
Complex 03108: ARHGAP26, ARHGAP42, ARHGAP10, SEC14L1, C2CD2, OPHN1
Complex 03110: PARN, PSG5, PSG9, PSG1, PSG6, PSG3
Complex 03112: SPINK7, LYPD1
Complex 03118: CYB5R3, DCTN1, RAB35, CAND2, CPVL
Complex 03125: P2RY12, TTYH3
Complex 03137: SMARCAL1, ARMC6, ECPAS
Complex 03141: STAC3, RP1L1
Complex 03145: C3orf38, BAG4
Complex 03146: AGRP, TK1
Complex 03148: CTNND1, CDH11, CDH8
Complex 03151: RNF220, ZC4H2, AGGF1
Complex 03152: SLC6A15, HACD2, GPAT4, GPAT3, AUP1, TEX2, CHP1
Complex 03159: STK35, CDK13, AKT3, HSP90AB2P, HSP90AA4P, HSP90AB3P
Complex 03162: SDCBP2, PIM1, PIM3
Complex 03163: ARHGEF11, ARHGEF1, DAAM2, RHOA, RHOC
Complex 03169: SPATA22, NEFM, SYNC, NEFL, INA, VIM, NES, DES
Complex 03179: SAP30BP, CDK11A, WDR47
Complex 03181: BORCS7, TEX35
Complex 03187: CCDC43, SCML1